Curated chemical-gene interactions, Comparative Toxicogenomics Database
Organism: Homo sapiens

The compound results in increased activity of protein:
- HSD17B1 (PMID 16513093)

Compound: monotributyltin trichloride (MeSH C048581)
